MNXR105651: Y+LAT2 Utilized transport

Reaction: Na(+) (MNXM27) [side 1] + L-serine (MNXM737787) [side 1] + L-tryptophan (MNXM741553) [side 2] = Na(+) (MNXM27) [side 2] + L-serine (MNXM737787) [side 2] + L-tryptophan (MNXM741553) [side 1]
Mass and charge balanced. Transport between compartments.
Compounds:
- Na(+) (MNXM27; chebi:29101), Na, charge 1, SMILES [Na+]
- L-serine (MNXM737787; chebi:33384), C3H7NO3, charge 0, SMILES [NH3+][C@@H](CO)C(=O)[O-]
- L-tryptophan (MNXM741553; chebi:57912), C11H12N2O2, charge 0, SMILES [NH3+][C@@H](CC1=CNC2=C1C=CC=C2)C(=O)[O-]

The same reaction in each source database:
- BiGG r1721 (Y+LAT2 Utilized transport): Sodium [cytosol] + L-Serine [cytosol] + L-Tryptophan [extracellular] = L-Tryptophan [cytosol] + Sodium [extracellular] + L-Serine [extracellular]
- VMH r1721: Sodium [extracellular] + L-serine [extracellular] + L-tryptophan [cytosol] => Sodium [cytosol] + L-serine [cytosol] + L-tryptophan [extracellular]
